Selenocysteinyl-tRNA(Sec) biosynthesis in Streptococcus pneumoniae (strain ATCC BAA-255 / R6)

Class: Aminoacyl-tRNA biosynthesis

Sub-pathway: L-seryl-tRNA(Sec) from L-serine and tRNA(Sec)
Step 1 of 1: Serine--tRNA ligase, gene serS (spr0372), UniProt Q8DR22, EC 6.1.1.11
  tRNA(Ser) + L-serine + ATP = L-seryl-tRNA(Ser) + AMP + diphosphate + H(+) [RHEA:12292]
  tRNA(Sec) + L-serine + ATP = L-seryl-tRNA(Sec) + AMP + diphosphate + H(+) [RHEA:42580]
  Location: Cytoplasm
  Function: Catalyzes the attachment of serine to tRNA(Ser). Is also able to aminoacylate tRNA(Sec) with serine, to form the misacylated tRNA L-seryl-tRNA(Sec), which will be further converted into selenocysteinyl-tRNA(Sec).
  Evidence for the pathway: by sequence model
